MAPK10 (mitogen-activated protein kinase 10)
Mus musculus, Phospho.ELM

Substrates and sites (1):
- Bcl2l11 (BCL2 like 11): S55 DGEGDRCPHGSPQGPLAPPAS; S65 SPQGPLAPPASPGPFATRSPL; S73 PASPGPFATRSPLFIFVRRSS; PMID 12818176
